A compound

## Properties
* Formula: C10H14N5O6P(C5H8O5PR)n(C5H8O5PR)n

## Reactions
* DNA 4,6-diamino-5-formamidopyrimidine <=> this compound + H2O (R02960, EC 4.3.2.4)
* S-Adenosyl-L-methionine + this compound <=> S-Adenosyl-L-homocysteine + DNA 6-methylaminopurine (R02961, EC 2.1.1.72)
* dATP + Depurinated DNA <=> Deoxyribose triphosphate + this compound (R03904, EC 2.6.99.1)
* DNA 6-methylaminopurine + 2-Oxoglutarate + Oxygen <=> this compound + Formaldehyde + Succinate + CO2 (R11345, EC 1.14.11.51)

The compound described above: DNA adenine
KEGG compound C00821
Also called: Adenine in DNA

## Comment
* Generic compound in reaction hierarchy

## Cross-references
* PubChem: 4079
